Medazepam
Homo sapiens, Comparative Toxicogenomics Database, MeSH D008472

Medazepam results in decreased activity of protein:
- AKR1C1, AKR1C2, AKR1C3 (PMID 11995921)
- AKR1C4 (PMID 12604236)

Medazepam results in increased expression of mRNA:
- CYP3A4 (PMID 20080160)

Medazepam results in increased activity of protein:
- NR1I2 (PMID 20080160)

Interactions in context:
- Medazepam binds to and results in increased activity of NR1I2 protein (PMID 20024649)
